Reaction: H2O + 2-Aminobenzoyl-HLRSSKQ-N-(2,4-dinitrophenyl)ethylenediamine <-> SSKQ-N-(2,4-dinitrophenyl)ethylenediamine + 2-Aminobenzoyl-HLR (SABIO-RK)

Homo sapiens: Serine endopeptidases (EC 3.4.21), KLK6 (Q92876). Source: Substrate specificity of human kallikrein 6: salt and glycosaminoglycan activation effects (PMID 16321973).
  - H2O + 2-Aminobenzoyl-HLRSSKQ-N-(2,4-dinitrophenyl)ethylenediamine => 2-Aminobenzoyl-HLR + SSKQ-N-(2,4-dinitrophenyl)ethylenediamine; recombinant; pH 7.5, 37 °C; kcat 20.9 s^-1, concentration(unknown compound) 7.5e-09 to 1.5e-08 M, Km(2-Aminobenzoyl-HLRSSKQ-N-(2,4-dinitrophenyl)ethylenediamine) 5.5e-06 M, kcat/Km(2-Aminobenzoyl-HLRSSKQ-N-(2,4-dinitrophenyl)ethylenediamine) 3.8e+06 M^-1 s^-1, concentration(2-Aminobenzoyl-HLRSSKQ-N-(2,4-dinitrophenyl)ethylenediamine) 1e-07 to 1e-05 M
  - H2O + 2-Aminobenzoyl-HLRSSKQ-N-(2,4-dinitrophenyl)ethylenediamine => SSKQ-N-(2,4-dinitrophenyl)ethylenediamine + 2-Aminobenzoyl-HLR; recombinant; pH 9, 37 °C; Km(2-Aminobenzoyl-HLRSSKQ-N-(2,4-dinitrophenyl)ethylenediamine) 1.47e-05 M, concentration(2-Aminobenzoyl-HLRSSKQ-N-(2,4-dinitrophenyl)ethylenediamine) 1e-07 to 1e-05 M, concentration(unknown compound) 7.5e-09 to 1.5e-08 M, kcat/Km(2-Aminobenzoyl-HLRSSKQ-N-(2,4-dinitrophenyl)ethylenediamine) 2.72e+05 M^-1 s^-1, kcat 4 s^-1